Regulon: L10_leader regulon
Species: Thermotoga lettingae TMO
Database: RegPrecise 3
Biological process: Ribosome biogenesis
Regulator family: RF00557
Regulog: L10_leader - Thermotogales
Regulator type: RNA regulatory element
Size: 2 genes in 1 operons
Method: comparative genomics reconstruction; positions are relative to the first gene's start codon

Regulated operons:
Operon rplJ-rplL
  Element: TGAATAATTGCTTTT... at -115 (score 46.6)
  rplJ (Tlet_0475): LSU ribosomal protein L10p (P0)
  rplL (Tlet_0476): LSU ribosomal protein L7/L12 (P1/P2)
